Left side:
- N-(5Z,8Z,11Z,14Z-eicosatetraenoyl)-ethanolamine [anandamide]: CHEBI:2700; formula C22H37NO2, charge 0; SMILES CCCCC/C=C\C/C=C\C/C=C\C/C=C\CCCC(=O)NCCO
- reduced [NADPH--hemoprotein reductase]: GENERIC:11964; reactive part FMNH2 (CHEBI:57618)
- O2 [dioxygen]: CHEBI:15379; formula O2, charge 0; SMILES O=O
Right side:
- N-(8,9-epoxy-5Z,11Z,14Z-eicosatrienoyl)-ethanolamine [N-[(5Z,11Z,14Z)-8,9-epoxyicosatrienoyl]ethanolamine]: CHEBI:136989; formula C22H37NO3, charge 0; SMILES CCCCC/C=C\C/C=C\CC1OC1C/C=C\CCCC(=O)NCCO
- oxidized [NADPH--hemoprotein reductase]: GENERIC:11965; reactive part FMN (CHEBI:58210)
- H2O [water]: CHEBI:15377; formula H2O, charge 0; SMILES O
- H(+) [hydron]: CHEBI:15378; formula H, charge 1; SMILES [H+]
Reaction SMILES (left to right): CCCCC/C=C\C/C=C\C/C=C\C/C=C\CCCC(=O)NCCO.CC1=C(C)C=C2C(=C1)NC1=C(NC(=O)NC1=O)N2C[C@H](O)[C@H](O)[C@H](O)COP(=O)([O-])[O-].O=O>>CCCCC/C=C\C/C=C\CC1OC1C/C=C\CCCC(=O)NCCO.CC1=C(C)C=C2C(=C1)/N=C1/C(=O)[N-]C(=O)N=C1N2C[C@H](O)[C@H](O)[C@H](O)COP(=O)([O-])[O-].[H]O[H].[H+]
Status: approved, chemically balanced.

Enzymes curated in Swiss-Prot (5 proteins, 3 organisms):
- Homo sapiens (Human): CYP3A4, Cytochrome P450 3A4 (P08684; physiological direction left-to-right; experimental; PMID:20702771); CYP2D6, Cytochrome P450 2D6 (P10635; physiological direction left-to-right; experimental; PMID:18698000, PMID:21289075); CYP2B6, Cytochrome P450 2B6 (P20813; physiological direction left-to-right; experimental; PMID:21289075)
- Pan paniscus (Pygmy chimpanzee) (Bonobo): CYP2D6, Cytochrome P450 2D6 (Q2XNC9; physiological direction left-to-right; by similarity)
- Pan troglodytes (Chimpanzee): CYP2D6, Cytochrome P450 2D6 (Q2XNC8; physiological direction left-to-right; by similarity)

Literature: PMID:21289075, PMID:20702771, PMID:18698000

These participants make up RHEA:53140: N-(5Z,8Z,11Z,14Z-eicosatetraenoyl)-ethanolamine + reduced [NADPH--hemoprotein reductase] + O2 = N-(8,9-epoxy-5Z,11Z,14Z-eicosatrienoyl)-ethanolamine + oxidized [NADPH--hemoprotein reductase] + H2O + H(+)
Gene Ontology function: GO:0062187 anandamide 8,9 epoxidase activity
